hsa-miR-4774-5p
Homo sapiens, miRTarBase

Content: experimentally tested microRNA to target interactions; genes are those of the organism named

Weak evidence from HITS-CLIP, PMID 19536157 (1):
KIT

Weak evidence from HITS-CLIP, PMID 21572407 (1):
- BRI3BP (BRI3 binding protein)

Weak evidence from HITS-CLIP, PMID 23313552 (5):
- DHFR2 (dihydrofolate reductase 2)
- NUDT16 (nudix hydrolase 16)
- PGM2L1 (phosphoglucomutase 2 like 1)
- WNK1 (WNK lysine deficient protein kinase 1)
- ZNF426 (zinc finger protein 426)

Weak evidence from HITS-CLIP, PMID 23824327 (6):
LYRM2, MPPE1, PIK3C2B, PTPRE, RPL27A, SMARCE1

Weak evidence from PAR-CLIP, PMID 20371350 (8):
DESI1, LIMS1, MAT2A, RBPJ, RPS16, SLC25A44, SPRING1, ZNF781

Weak evidence from PAR-CLIP, PMID 21572407 (2):
- NRAS (NRAS proto-oncogene, GTPase)
- PYURF (PIGY upstream open reading frame)

Weak evidence from PAR-CLIP, PMID 22012620 (1):
- CRIM1 (cysteine rich transmembrane BMP regulator 1)

Weak evidence from PAR-CLIP, PMID 22100165 (2):
- GLO1 (glyoxalase I)
- ADAMTS5 (ADAM metallopeptidase with thrombospondin type 1 motif 5)

Weak evidence from PAR-CLIP, PMID 23446348 (11):
- DEK (DEK proto-oncogene)
- H2AX (H2A.X variant histone)
- IGF2BP1 (insulin like growth factor 2 mRNA binding protein 1)
- LONRF2 (LON peptidase N-terminal domain and ring finger 2)
- PAFAH1B2 (platelet activating factor acetylhydrolase 1b catalytic subunit 2)
- PHF19 (PHD finger protein 19)
- PLAG1 (PLAG1 zinc finger)
- SLC24A2 (solute carrier family 24 member 2)
- TPD52 (tumor protein D52)
- ZNF207 (zinc finger protein 207)
- ZNF793 (zinc finger protein 793)

Weak evidence from PAR-CLIP, PMID 23592263 (7):
CENPN, CHD4, CPNE3, IFRD1, KRT10, PDZD11, ZNF148

Weak evidence from PAR-CLIP, PMID 24398324 (1):
- ZBTB34 (zinc finger and BTB domain containing 34)

Weak evidence from PAR-CLIP, PMID 27292025 (1):
- MTRNR2L1 (MT-RNR2 like 1 (pseudogene))
